Reaction: 3-Methoxycatechol + GcoA <-> Enzyme-ligand complex (SABIO-RK)

Amycolatopsis sp.: With reduced flavin or flavoprotein as one donor, and incorporation of one atom of oxygen (EC 1.14.14), gcoA (P0DPQ7). Source: A promiscuous cytochrome P450 aromatic O-demethylase for lignin bioconversion (PMID 29950589).
  3-Methoxycatechol + GcoA => Enzyme-ligand complex